# HIR3 regulon

Organism: Saccharomyces cerevisiae S288c
Source: YEASTRACT+
Targets: 371 genes: 0 with DNA binding evidence, 371 with expression evidence, 0 with both
Sign: positive means that the factor raises the gene's expression

Microarray analysis - WT vs TF Deletion (indirect evidence; Reimand 2010, PMID 20385592). Strain BY4741; S288C; R1158. Condition: Standard YPD conditions Dataset ewxtracted from The Longhorn Array Database (LAD). Transcription factor gene deletion. Genes positively regulated (317):
YBR089W, TPS1, OPY1, CKS1, MRPS9, ARA1, EHT1, GPX2, MIC12, YPT10, TSC10, YCP4, YCR023C, IMG1, ABP1, GCS1, GGC1, ARF1, YDL144C, ARF2, PCL2, YFH1, GET3, MDH3, ARP2,
RTK1, ATP16, GCV1, BMH2, TVP15, KIN1, INO2, HMO1, YDR209C, CPP2, ADK1, DPP1, GIC2, YFT2, TIM11, GPI8, MRP1, DXO1, ATP17, DFM1, GRX2, CHO1, VHR2, YER152C, OXA1,
MYG1, EMP47, OTU1, ACT1, RPL22B, MDJ1, WWM1, YFR006W, MIC19, HIS2, QCR6, ERJ5, YGL159W, YGK1, LCL3, GUP1, HNM1, ERV14, OCH1, MCY1, VMA7, TIM21, SCM4, YGR079W, PIL1,
CLB1, PRE9, GTR2, TIM13, YGR182C, YGR219W, MRPL9, LSC2, PUP2, APL6, MRP4, TIM10, PUT2, DDE1, INM1, COX6, CPR2, PAN5, HTD2, PTC7, YCK1, ARO9, CRP1, MRPL6, RPN10,
COA1, AYR1, RHO3, MAM33, ARC15, AGE2, GVP36, DOT5, YIR016W, IRC24, GON7, ERG20, CTK2, HAM1, YJR087W, NNF1, RSM7, ILM1, HOM6, IPA1, MGM101, BAT2, YRA2, SAC1, ADD66,
LOT5, MCR1, DBR1, MRP8, SDH3, YJU3, CYT2, MDH1, YKL069W, YKL036C, UGP1, ATP7, ARC19, CAP1, MRPL20, PTR2, HIF1, COX12, TRX1, MLO50, REX2, MEF1, SIC1, ARP6, GIS3,
ICT1, TOS4, UPS1, MSS51, ERF2, RCK2, CQD2, NEJ1, SEC22, YLR269C, DCS1, SEC72, YLR294C, ATP14, YLR349W, NIT3, BUD8, CAR2, LSM3, MRPL4, TUB3, GTR1, ALO1, CFF1, ERV41,
RCF1, YOX1, YML6, MRPL39, GLO1, YPT7, MIX17, AIM34, MRPL3, YMR027W, FAR8, AEP1, ABF2, AIP1, ATP25, YMR099C, HFD1, DLT1, FDO1, AIM36, SSO2, ADD37, ICY1, CLN1, ROT1,
GAS3, MRPL44, ORA1, COX7, SCS7, DSK2, MRPL33, TDA1, YMR294W-A, GSR1, PRC1, LIP1, PRE5, YMR315W, YMR321C, KRE1, ATP11, RFA2, ZIM17, STB1, MRPS18, TOS6, RFC3, PCL1, MRPL10,
PDR17, MRPL17, SSU72, RHO5, DMA2, MIC27, OCA1, RAS2, YNL089C, MKS1, POR1, COX5A, SLM2, LAP2, BCL1, CIT1, RCF2, MRPL50, ARC35, MRPS12, RSM19, YOL150C, DCP1, PSF3, MDY2,
MPD2, INP54, OPI10, TAT2, PFA4, SLG1, CYC2, WHI2, VHS3, CYT1, CDC21, PTC5, MRM1, MKK1, DFR1, YOR263C, DSE3, HEM4, RRG7, FAA1, PRO2, FRT1, TFB6, MSC6, SNX3,
SCP1, NDD1, ALD4, SAM4, ATP15, BBP1, RBD2, CBP3, CUP9, SVS1, POC4, HHO1, MRP51, SSU1, ATP4, RGL1, TIM50, LGE1, PHO85, SKS1, SWI1, LSP1, EAF3, TFB4, YPR063C,
AIM2, GCV3, BOI1, IAI11, SHP1, PIN4, COR1, HEK2, APN2, HTB2, ETR1, ATP3, RFS1, MRX18, NRG2, MRPL8, GYP6

Microarray analysis - WT vs TF Deletion (indirect evidence; Reimand 2010, PMID 20385592). Strain BY4741; S288C; R1158. Condition: Standard YPD conditions Dataset ewxtracted from The Longhorn Array Database (LAD). Transcription factor gene deletion. Genes negatively regulated (54):
PHO3, PHO5, BIK1, BSC1, HTA1, ZRT1, OLE1, YGR139W, ECL1, YGR151C, ATF2, YGR259C, TNA1, YHL012W, YHR214W, YHR214W-A, CSS1, NRE1, VTH2, CBF1, FLO10, TIS11, YLR297W, SKI2, CTR3,
ZDS2, HMG1, HUG1, SPO20, RCH1, YMR181C, RGM1, PRM1, YNL205C, AQR1, AGA1, FRE4, ENB1, IZH4, PEX27, DSC3, AMF1, YOR379C, FRE3, FIT2, YOR389W, YAR068W, YBR012C, NET1, LOH1,
YBL101W-A, YDR261W-A, YFL002W-B, YFL013W-A

Systematic name: YJR140C
Product: Hir3p
